MNXR188834: Se-Adenosylselenohomocysteine hydrolase

Reaction: L-adenosylselenohomocysteine + H2O = adenosine + L-selenohomocysteine
Mass and charge balanced.
Compounds:
- L-adenosylselenohomocysteine (MNXM1104119; chebi:77028), C14H20N6O5Se, charge 0, SMILES NC1=NC=NC2=C1N=CN2[C@@H]1O[C@H](C[Se]CC[C@H](N)C(=O)O)[C@@H](O)[C@H]1O
- H2O (WATER; mnx:WATER), H2O, charge 0, SMILES [H]O[H]
- adenosine (MNXM1105760; chebi:16335), C10H13N5O4, charge 0, SMILES NC1=NC=NC2=C1N=CN2[C@@H]1O[C@H](CO)[C@@H](O)[C@H]1O
- L-selenohomocysteine (MNXM733066; chebi:84850), C4H9NO2Se, charge 0, SMILES [NH3+][C@@H](CC[SeH])C(=O)[O-]
EC numbers: 3.3.1.1 (Transferred entry: 3.13.2.1)

The same reaction in each source database:
- BiGG SEAHCYSHYD (Se-Adenosylselenohomocysteine hydrolase): Adenosine + Selenohomocysteine = H2O H2O + Se-Adenosylselenohomocysteine
- BiGG SEAHCYSHYD_1 (Se-Adenosylselenohomocysteine hydrolase): Adenosine + H+ + Selenohomocysteine = H2O H2O + Se-Adenosylselenohomocysteine
- ModelSEED rxn03378 (Se-Adenosylselenohomocysteine hydrolase; R04936): H2O + Se-Adenosylselenohomocysteine = Adenosine + Selenohomocysteine
